One subsystem of Gautam2020-Metabolic network of Thermotoga sp. Strain RQ7 (BioModels BIOMD0000001092), a genome-scale metabolic model of Thermotoga sp. RQ7: 1 reaction and 1 gene.
The model assigns no subsystems; reactions are grouped by the KEGG pathway of their KEGG reaction, so a group may be only a fragment of its pathway.

1. Hexokinase (D-glucose:ATP), EC 2.7.1.1, 2.7.1.2
   ATP + D_Glucose -> ADP + D glucose 6 phosphate + H  (cytosol)
   Genes: TRQ7_RS06465

Subsystem: Butirosin and neomycin biosynthesis